PTGER2, prostaglandin E2 receptor. (Human)
Organism: Homo sapiens
Type: Gene Ontology causal activity model

Steps, upstream to downstream:
1. prostaglandin E receptor activity, enabled by PTGER2 [direct assay: PMID 8078484]
   input: GNAS [PMID 8078484]
   occurs in: plasma membrane [PMID 8078484]
   part of: adenylate cyclase-activating G protein-coupled receptor signaling pathway [PMID 8078484]
   small-molecule activator (+): prostaglandin E2(1-)
   directly positively regulates (+) step 2 (GNAS G protein activity) [direct assay: PMID 8078484]

2. G protein activity, enabled by GNAS [direct assay: PMID 17110384]
   occurs in: cytoplasmic side of plasma membrane [PMID 12135370]
   part of: adenylate cyclase-activating G protein-coupled receptor signaling pathway [PMID 17110384]

Gene products: GNAS, PTGER2